Pathway: L-threonine biosynthesis
Organism: Clostridium tetani (strain Massachusetts / E88)

Class: Amino-acid biosynthesis

Sub-pathway: L-threonine from L-aspartate
Step 4 of 5: Homoserine kinase, gene thrB (CTC_02357), UniProt Q891L4, EC 2.7.1.39
  L-homoserine + ATP = O-phospho-L-homoserine + ADP + H(+) [RHEA:13985]
  Location: Cytoplasm
  Evidence for the pathway: by sequence model
